EC 3.1.1.32: phospholipase A1

Class: Hydrolases (EC 3.-.-.-) > Acting on ester bonds (EC 3.1.-.-) > Carboxylic ester hydrolases (EC 3.1.1.-)
Reaction catalysed:
- a 1,2-diacyl-sn-glycero-3-phosphocholine + H2O = a 2-acyl-sn-glycero-3-phosphocholine + a fatty acid + H(+)
Rhea reactions: a 1,2-diacyl-sn-glycero-3-phosphocholine + H2O = a 2-acyl-sn-glycero-3-phosphocholine + a fatty acid + H(+) (RHEA:18689)
Comments:
- Has a much broader specificity than EC 3.1.1.4.
Cofactors recorded on its proteins: Ca(2+) (9)
Pathways recorded on its proteins:
- Phospholipid metabolism; phosphatidylinositol metabolism (3)
- Phospholipid metabolism (3)

Swiss-Prot proteins (90 in 49 organisms):
- Apoica pallens (Central American paper wasp): C0HMC9
- Arabidopsis thaliana (Mouse-ear cress): LCAT3 (Q93V61), DAD1 (Q948R1), DGL (Q9MA46), PLIP1 (Q7Y220), PLIP2 (F4HXL0), PLIP3 (Q940L4)
- Bos taurus (Bovine): ABHD3 (Q0VC00), DDHD1 (O46606), LIPC (Q3SZ79), LPL (P11151), PLA2G15 (Q8WMP9)
- Canis lupus familiaris (Dog) (Canis familiaris): PLA2G15 (Q6XPZ3)
- Cavia porcellus (Guinea pig): LPL (P11153)
- Danio rerio (Zebrafish) (Brachydanio rerio): plaat1 (A0A0R4IY06)
- Dinoponera quadriceps (South American ant): P0DSI2
- Dolichovespula maculata (Bald-faced hornet) (Vespula maculata): Q06478, P53357
- Escherichia coli: capE (Q6XGD4)
- Escherichia coli (strain K12): pldA (P0A921)
- Escherichia coli (strain TW11681): capV (P0DTE9)
- Escherichia coli O157:H7: pldA (P0A922)
- Felis catus (Cat) (Felis silvestris catus): LPL (P55031)
- Gallus gallus (Chicken): LPL (P11602)
- Homo sapiens (Human): ABHD3 (Q8WU67), DDHD1 (Q8NEL9), LIPC (P11150), LIPG (Q9Y5X9), LPL (P06858), PLA2G15 (Q8NCC3), PLAAT1 (Q9HDD0), PLAAT2 (Q9NWW9), PLAAT3 (P53816), PLAAT4 (Q9UL19), PLAAT5 (Q96KN8)
- Klebsiella pneumoniae: pldA (P37446)
- Mus musculus (Mouse): Abhd3 (Q91ZH7), Ddhd1 (Q80YA3), Lipc (P27656), Lipg (Q9WVG5), Lpl (P11152), Pla2g15 (Q8VEB4), Plaat1 (Q9QZU4), Plaat3 (Q8R3U1), Plaat5 (Q9CPX5)
- Neisseria meningitidis serogroup B (strain ATCC BAA-335 / MC58): NMB0464 (Q9K0U7)
- Oryctolagus cuniculus (Rabbit): LIPC (O46559)
- Oryza sativa subsp. indica (Rice): EG1 (A2WY00)
- Oryza sativa subsp. japonica (Rice): EG1 (Q8S1D9)
- Ovis aries (Sheep): LPL (Q29524)
- Papio anubis (Olive baboon): LPL (P49060)
- Polistes annularis (Paper wasp): Q9U6W0
- Polistes dominula (European paper wasp) (Vespa dominula): Q6Q252, Q6Q251, Q6Q250, Q6Q249
- Polistes gallicus (Paper wasp): P83542
- Polybia paulista (Neotropical social wasp) (Swarm-founding polistine wasp): A2VBC4
- Pongo abelii (Sumatran orangutan) (Pongo pygmaeus abelii): PLAAT3 (Q5R611)
- Proteus vulgaris: pldA (P37447)
- Pseudomonas aeruginosa (strain BWHPSA011 / Pa011): capV (P0DX85)
- Rattus norvegicus (Rat): Lipc (P07867), Lipg (Q8VBX1), Lpl (Q06000), Pla2g15 (Q675A5), Plaat1 (D2KX21), Plaat3 (P53817), Plaat5 (Q4KLN5)
- Salmonella typhi: pldA (P0A232)
- Salmonella typhimurium (strain LT2 / SGSC1412 / ATCC 700720): pldA (P0A231)
- Serratia liquefaciens: phlA (P18952)
- Shigella flexneri: pldA (P0A923)
- Solenopsis invicta (Red imported fire ant) (Solenopsis wagneri): Q68KK0
- Staphylococcus hyicus: lip (P04635)
- Sus scrofa (Pig): LPL (P49923)
- Vespa affinis (Lesser banded hornet): P0DMB4, P0DMB5
- Vespa basalis (Hornet): A0A0M3KKW3
- Vespa crabro (European hornet): P0CH87
- Vespa magnifica (Hornet): P0CH47
- Vespa tropica (Greater banded hornet) (Sphex tropica): P0DPT0
- Vespa velutina (Asian yellow-legged hornet): P0DMB6, P0DMB7, P0DMB8, C0HLL3
- Vespula germanica (German yellow jacket) (Paravespula germanica): Q3ZU95
- Vespula maculifrons (Eastern yellow jacket) (Wasp): P51528
- Vespula squamosa (Southern yellow jacket) (Wasp): P0CH86
- Vespula vulgaris (Yellow jacket) (Wasp): P49369
- Vibrio cholerae serotype O1 (strain ATCC 39315 / El Tor Inaba N16961): capV (Q9KVG8)
